fa4coa (cpd11439) in ModelSEED biochemistry

formula C36H61N7O17P3S, charge -3, mass 988.0

Synonyms: Anteiso-C15:0 CoA  Anteisopentadecanoyl-CoA

Formed in:
- ATP + CoA + H+ + fa4 <=> PPi + AMP + fa4coa (rxn05248, EC 6.2.1.3)
- CoA + 2 H+ + 12-methyl-tetra-decanoyl-ACP <=> fa4coa + ACP (rxn05451, EC 2.3.1.0)
Consumed in:
- 0.1 Palmitoyl-CoA + 0.03 strcoa + 0.03 Myristoyl-CoA + 0.01 1ag3p_BS + 0.07 fa11coa + 0.17 fa12coa + 0.01 fa1coa + 0.2 fa3coa + 0.34 fa4coa + 0.05 fa6coa <=> CoA + 0.01 1,2-diacyl-sn-glycerol 3-phosphate (rxn05254, EC 2.3.1.51)
- Glycerol-3-phosphate + 0.1 Palmitoyl-CoA + 0.03 strcoa + 0.03 Myristoyl-CoA + 0.07 fa11coa + 0.17 fa12coa + 0.01 fa1coa + 0.2 fa3coa + 0.34 fa4coa + 0.05 fa6coa <=> CoA + 0.84 H+ + 0.01 1ag3p_BS (rxn05269, EC 2.3.1.15)
- Glycerol-3-phosphate + fa4coa <=> CoA + 1-anteisopentadecanoyl-sn-glycerol 3-phosphate (rxn10209, EC 2.3.1.15)
- fa4coa + 1-anteisopentadecanoyl-sn-glycerol 3-phosphate <=> CoA + H+ + 1,2-dianteisopentadecanoyl-sn-glycerol 3-phosphate (rxn10218, EC 2.3.1.51)